USO1 (USO1 vesicle docking protein homolog (yeast))
Signalling relations curated in SPIKE. Organism: Homo sapiens.

Interacts with: GSTK1 (IP) [PMID 17353931]; IKBKG [PMID 14743216]; PTP4A3 (IP) [PMID 17353931]; GABPB1 (Y2H) [PMID 16189514]